Organism: Reinekea sp. MED297
Source: RegPrecise 3
Regulator type: RNA regulatory element
Size: 8 genes in 2 operons
Method: comparative genomics reconstruction; positions are relative to the first gene's start codon

Regulated operons:
Operon thiB-thiP-thiQ
  Element: CGTTCTTGCCGGGGT... at -128 (score 66.3)
  thiB (MED297_13137): Thiamin ABC transporter, substrate-binding component
  thiP (MED297_13142): Thiamin ABC transporter, permease component
  thiQ (MED297_13147): Thiamin ABC transporter, ATPase component
Operon thiC-thiO-thiS-thiG-thiDE
  Element: ATTCATCTTGTCGGA... at -204 (score 70.1)
  thiC (MED297_07781): Thiamin biosynthesis protein ThiC
  thiO (MED297_07776): Glycine oxidase ThiO (EC 1.4.3.19)
  thiS (MED297_07771): Sulfur carrier protein ThiS
  thiG (MED297_07766): Thiazole biosynthesis protein ThiG
  thiDE (MED297_07761): Phosphomethylpyrimidine kinase (EC 2.7.4.7) / Thiamin-phosphate pyrophosphorylase (EC 2.5.1.3)

Regulon: TPP regulon
Biological process: Thiamine biosynthesis
Effector: Thiamine pyrophosphate
Regulator family: RF00059
Regulog: TPP - Oceanospirillales/Alteromonadales
